ZDB-PUB-090616-54
GO-CAM causal activity model. Organism: Danio rerio.
Gene products: apc, axin1

Activities:
1. activity of apc [PMID 19517013]
   part of: negative regulation of canonical Wnt signaling pathway (part of somitogenesis) [PMID 19517013]
2. activity of axin1 [PMID 19517013]
   part of: negative regulation of canonical Wnt signaling pathway (part of somitogenesis) [PMID 19517013]